Organism: Saccharomyces cerevisiae S288C
Source: Saccharomyces Genome Database

Repressed targets (3):
- FLO1 (YAR050W), flocculin FLO1: chromatin immunoprecipitation-qPCR
- ENA1 (YDR040C), Na(+)/Li(+)-exporting P-type ATPase ENA1
- FLO11 (YIR019C), Flo11p: Northern assay, single-species surface biofilm formation

Targets with no stated sign (1):
- GPD1 (YDL022W), glycerol-3-phosphate dehydrogenase (NAD(+)) GPD1: chromatin immunoprecipitation-qPCR, cellular response to sorbitol

Regulator: CYC8
Regulator gene: YBR112C, transcription regulator CYC8
